Uhlén2015 - Human tissue-based proteome metabolic network - skeletal (BioModels MODEL1411240009)

Uhlén2015 - Human tissue-based proteome metabolic network - skeletal
Human skeletal tissue specific proteome metabolic network

This model is described in the article:

Uhlén M, Fagerberg L, Hallström BM, Lindskog C, Oksvold P, Mardinoglu A, Sivertsson Å, Kampf C, Sjöstedt E, Asplund A, Olsson I, Edllund K, Lundberg E, Navani S, Szigyarto AC, Odeberg J, Djureinovic D, Takanen JO, Hober S, Alm T, Edqvist P, Berlin H, Tegel H, Mulder J, Rockberg J, Nilsson P, Schwenk JM, Hamsten M, von Feilitzen K, Forsberg M, Persson L, Johansson F, Zwahlen M, von Heijne G, Nielsen J, Pontén F.
Science 2015 January; 347(6220)

Abstract:

Resolving the molecular details of proteome variation in the different tissues and organs of the human body will greatly increase our knowledge of human biology and disease. Here, we present a map of the human tissue proteome based on an integrated omics approach that involves quantitative transcriptomics at the tissue and organ level, combined with tissue microarray–based immunohistochemistry, to achieve spatial localization of proteins down to the single-cell level. Our tissue-based analysis detected more than 90% of the putative protein-coding genes. We used this approach to explore the human secretome, the membrane proteome, the druggable proteome, the cancer proteome, and the metabolic functions in 32 different tissues and organs. All the data are integrated in an interactive Web-based database that allows exploration of individual proteins, as well as navigation of global expression patterns, in all major tissues and organs in the human body.

This model is hosted on BioModels Database and identified by: MODEL1411240009.

To cite BioModels Database, please use: BioModels: ten-year anniversary .

To the extent possible under law, all copyright and related or neighbouring rights to this encoded model have been dedicated to the public domain worldwide. Please refer to CC0 Public Domain Dedication for more information.
Publication: Proteomics. Tissue-based map of the human proteome. | Uhlen M, Linn Fagerberg, Björn M Hallström, Lindskog C, Per Oksvold, Adil Mardinoglu, Åsa Sivertsson, Caroline Kampf, Evelina Sjöstedt, Anna Asplund, IngMarie Olsson, Karolina Edlund, Emma Lundberg, Sanjay Navani, Cristina Al-Khalili Szigyarto, Jacob Odeberg, Dijana Djureinovic, Jenny Ottosson Takanen, Sophia Hober, Tove Alm, Per-Henrik Edqvist, Holger Berling, Hanna Tegel, Jan Mulder, Johan Rockberg, Peter Nilsson, Schwenk JM, Marica Hamsten, Kalle von Feilitzen, Mattias Forsberg, Lukas Persson, Fredric Johansson, Martin Zwahlen, Gunnar von Heijne, Jens Nielsen, Fredrik Pontén | Science (New York, N.Y.) , 1/ 2015 , Volume 347 , Issue 6220 , pages: 1260419 , PubMed ID: 25613900

Format: SBML (L2V3)

Annotations: is (1 statement); BioModels Database MODEL1411240009; hasTaxon (1 statement); Taxonomy Homo sapiens; isVersionOf (1 statement); occursIn (1 statement); Brenda Tissue Ontology skeletal muscle